Regulon: GlmR regulon
Organism: Shewanella sp MR-4
Source: RegPrecise 3
Regulator type: Transcription factor
Regulation mode: repressor
Size: 2 genes in 1 operons
Method: comparative genomics reconstruction; positions are relative to the first gene's start codon
Biological process: Lipopolysaccharide biosynthesis
Effector: Glucosamine-6-phosphate
Regulator family: DeoR
Regulator locus tag: Shewmr4_3921
Regulog: GlmR - Shewanellaceae

Regulated operons:
- glmR-glmS. Site: AACTTTCGAATCGAAAGTT at -21 (score 6.9). Genes: glmR (Shewmr4_3921): Transcriptional regulator of glmS gene, DeoR family; glmS (Shewmr4_3920): Glucosamine--fructose-6-phosphate aminotransferase [isomerizing] (EC 2.6.1.16).
